Published model iJS747: Arginine and proline metabolism
Organism: Geobacter sulfurreducens PCA
17 reactions and 19 genes.
The model file names no subsystems; reactions are grouped by the subsystem or pathway that their identifiers have in BiGG, VMH, KEGG or MetaCyc, so a group may be only a fragment of its pathway.

- acorn + akg ⇌ acg5sa + glu-L in the cytoplasm. acetylornithine transaminase (EC 2.6.1.11), encoded by GSU0151.
- acg5sa + nadp + pi ⇌ acg5p + h + nadph in the cytoplasm. N-acetyl-g-glutamyl-phosphate reductase (EC 1.2.1.38), encoded by GSU2874.
- accoa + glu-L → acglu + coa + h in the cytoplasm. N-acetylglutamate synthase (EC 2.3.1.1), encoded by GSU2061 or GSU2049.
- acglu + atp → acg5p + adp in the cytoplasm. acetylglutamate kinase (EC 2.7.2.8), encoded by GSU0150.
- atp + glu-L → adp + glu5p in the cytoplasm. glutamate 5-kinase (EC 2.7.2.11), encoded by GSU3212.
- glu5p + h + nadph → glu5sa + nadp + pi in the cytoplasm. glutamate-5-semialdehyde dehydrogenase (EC 1.2.1.41), encoded by GSU3211.
- glu5sa ⇌ 1pyr5c + h2o + h in the cytoplasm. L-glutamate 5-semialdehyde dehydratase (spontaneous), no gene assigned.
- 1pyr5c + 2 h2o + nad → glu-L + h + nadh in the cytoplasm. 1-pyrroline-5-carboxylate dehydrogenase (EC 1.2.1.88, 1.5.1.12), encoded by GSU3395.
- atp + cbm → adp + cbp in the cytoplasm. carbamate kinase, encoded by GSU2487.
- cbp + orn-L ⇌ citr-L + h + pi in the cytoplasm. ornithine carbamoyltransferase (EC 2.1.3.3), encoded by GSU0152.
- asp-L + atp + citr-L → amp + argsuc + h + ppi in the cytoplasm. argininosuccinate synthase (EC 6.3.4.5), encoded by GSU0153.
- argsuc ⇌ arg-L + fum in the cytoplasm. argininosuccinate lyase (EC 4.3.2.1), encoded by GSU0156.
- arg-L + h → agm + co2 in the cytoplasm. arginine decarboxylase (EC 4.1.1.19), encoded by GSU2537.
- 2 atp + gln-L + h2o + hco3 → 2 adp + cbp + glu-L + 2 h + pi in the cytoplasm. carbamoyl-phosphate synthase (glutamine-hydrolysing) (EC 6.3.5.5), encoded by GSU1273 and GSU1276.
- ametam + ptrc → 5mta + h + spmd in the cytoplasm. spermidine synthase (EC 2.5.1.16), encoded by GSU2502.
- 5mta + h2o → 5mtr + ade in the cytoplasm. methylthioadenosine nucleosidase (EC 3.2.2.16, 3.2.2.9), encoded by GSU0453 or GSU1897.
- 5mta + pi → 5mdr1p + ade in the cytoplasm. 5'-methylthioadenosine phosphorylase (EC 2.4.2.28), encoded by GSU1112.